source.interaction (SBML model, repository sybila/biodivine-boolean-models) (part 2 of 2)

- osteoclastogenesis_signal: symbol s3294; phenotype; in TH1 : phenotypes; initial 0. cell_type_CD4+_T_cell

Reactions
1. re1718 (heterodimer association): IL12 [TH1 : extracellular space] + IL12Rb1/IL12Rb2 => IL12Rb1/IL12Rb2/IL12
   Reference hsa04658+3592
2. re1720: STAT4 [TH1 : cytoplasm] (s3278) => STAT4 [TH1 : cytoplasm] (s4488)
   catalyst: JAK2/TYK2 [TH1 : cytoplasm] (s4513)
   Reference hsa04630+6775
3. re1722 (transport): STAT4/STAT4 [TH1 : cytoplasm] => STAT4/STAT4 [TH1 : nucleus]
4. re1723: s3286 => IFNg [TH1 : nucleus] (RNA)
   catalysts: IFNg [TH1 : nucleus] (gene), STAT4/STAT4 [TH1 : nucleus], tbx21 (phosphorylated) [TH1 : nucleus], RUNX3 [TH1 : nucleus] (protein), EOMES
   PMID 20103781, PMID 22685315, PMID 30536524
   Reference hsa04658+3458
5. re1724 (transport): IFNg [TH1 : nucleus] (RNA) => IFNg [TH1 : secreted components]
6. re1725: s3290 => IL2 [TH1 : nucleus] (RNA)
   catalysts: STAT4/STAT4 [TH1 : nucleus], IL2 [TH1 : nucleus] (gene), NFKB1/RELA [TH1 : nucleus], POU2F1
   PMID 32226303, PMID 7656324
   Reference hsa04658+3558
7. re1726 (transport): IL2 [TH1 : nucleus] (RNA) => IL2 [TH1 : secreted components]
8. re1727 (negative influence): IL2 [TH1 : secreted components] => apoptosis_signal
   PMID 19161413
9. re1728 (reduced physical stimulation): IL2 [TH1 : secreted components] => Cell_chemotaxis/migration_signal
   PMID 19161413
10. re1729 (reduced physical stimulation): IFNg [TH1 : secreted components] => osteoclastogenesis_signal
   PMID 17173138
11. re1735: s3308 => RUNX3 [TH1 : nucleus] (RNA)
   catalysts: tbx21 (phosphorylated) [TH1 : nucleus], RUNX3 [TH1 : nucleus] (gene)
   PMID 22685315
12. re1736 (transport): tbx21 (phosphorylated) [TH1 : cytoplasm] => tbx21 (phosphorylated) [TH1 : nucleus]
13. re1737: s3312 => tbx21 [TH1 : nucleus] (RNA)
   catalysts: STAT4/STAT4 [TH1 : nucleus], tbx21 [TH1 : nucleus] (gene), STAT1/STAT1 [TH1 : nucleus]
   PMID 20103781, PMID 20103781
14. re1738 (transport): tbx21 [TH1 : nucleus] (RNA) => tbx21 [TH1 : cytoplasm]
15. re1739 (transport): RUNX3 [TH1 : nucleus] (RNA) => RUNX3 [TH1 : cytoplasm]
16. re1740 (transport): RUNX3 [TH1 : cytoplasm] => RUNX3 [TH1 : nucleus] (protein)
17. re1752: s3350 => gata3 [TH1 : nucleus] (RNA)
   inhibitors: RUNX3 [TH1 : nucleus] (protein), tbx21 (phosphorylated) [TH1 : nucleus]
   catalysts: NICD/EP300/SKIP/CSL/MAML1, gata3 [TH1 : nucleus] (gene)
   PMID 19933870, PMID 20399120, PMID 17658278
   Reference hsa04658+2625
18. re1759: s3363 => maf [TH1 : nucleus] (RNA)
   catalyst: maf [TH1 : nucleus] (gene)
   inhibitor: RUNX3 [TH1 : nucleus] (protein)
   PMID 20103781
   Reference hsa04658+4094
19. re1807 (heterodimer association): IL9 + IL9R/IL2RG => IL9R/IL2RG/IL9
   Reference hsa04060+3581
20. re1809: STAT1 [TH1 : cytoplasm] (s3483) => STAT1 [TH1 : cytoplasm] (s4491)
   catalysts: JAK1/JAK2 [TH1 : cytoplasm] (s4519), JAK1/JAK3 [TH1 : cytoplasm] (s4525), JAK1/TYK2 [TH1 : cytoplasm] (s4534), JAK1/JAK2/TYK2 [TH1 : cytoplasm] (s4548)
   PMID 31921158, PMID 22459704
   Reference hsa04060+6772 Reference hsa04658+6772 Reference hsa04659+6772
21. re1811 (transport): STAT1/STAT1 [TH1 : cytoplasm] => STAT1/STAT1 [TH1 : nucleus]
22. re1812: s3492 => IL12 [TH1 : nucleus] (RNA)
   catalysts: STAT1/STAT1 [TH1 : nucleus], IL12 [TH1 : nucleus] (gene)
   PMID 22306691
23. re1813 (transport): IL12 [TH1 : nucleus] (RNA) => IL12 [TH1 : secreted components]
24. re1814 (transport): IL12 [TH1 : secreted components] => IL12 [TH1 : extracellular space]
25. re1973 (heterodimer association): IFNg [TH1 : extracellular space] + IFNGR1/IFNGR2 => IFNG/IFNGR1/IFNGR2
   Reference hsa04658+3458
26. re1974 (transport): IFNg [TH1 : secreted components] => IFNg [TH1 : extracellular space]
27. re1976 (heterodimer association): CCL4 [TH1 : extracellular space] + CCR5 => CCL4,5/CCR5
   Reference hsa04062+1234
28. re1977 (dissociation): GNAI/GNB/GNG => GNAI [TH1 : cytoplasm] (s4492) + GNB/GNG
   catalysts: CCL4,5/CCR5, CXCL10/CXCR3, AGT/F2R, CCL2/CCR2
   Reference hsa04062+2770 Reference hsa04151+2149 Reference hsa04062+729230
29. re1978: Src [TH1 : cytoplasm] (s3871) => Src [TH1 : cytoplasm] (s3872)
   catalyst: GNAI [TH1 : cytoplasm] (s4492)
   Reference hsa04062+6714
30. re1979: SHC1 [TH1 : cytoplasm] => SHC1 (phosphorylated) [TH1 : cytoplasm]
   catalyst: Src [TH1 : cytoplasm] (s3872)
   Reference hsa04062+6464
31. re1980: GRB2 [TH1 : cytoplasm] (s3881) => GRB2 [TH1 : cytoplasm] (s3882)
   catalysts: SHC1 (phosphorylated) [TH1 : cytoplasm], LAT (phosphorylated) [TH1 : cytoplasm]
   Reference hsa04062+2885 Reference hsa04660+2885
32. re1981: SOS1 [TH1 : cytoplasm] (s3885) => SOS1 [TH1 : cytoplasm] (s3886)
   catalyst: GRB2 [TH1 : cytoplasm] (s3882)
   Reference hsa04061+6654
33. re1982: KRAS [TH1 : cytoplasm] (s3889) => KRAS [TH1 : cytoplasm] (s3890)
   catalysts: SOS1 [TH1 : cytoplasm] (s3886), gas6/mertk
   PMID 33562150
   Reference hsa04062+3845
34. re1983: RAF1 [TH1 : cytoplasm] (s3893) => RAF1 [TH1 : cytoplasm] (s3894)
   catalysts: KRAS [TH1 : cytoplasm] (s3890), FGR [TH1 : cytoplasm] (s4060)
   PMID 11376654
   Reference hsa04062+5894
35. re1984: MAP2K1 [TH1 : cytoplasm] => MAP2K1 (phosphorylated) [TH1 : cytoplasm]
   catalyst: RAF1 [TH1 : cytoplasm] (s3894)
   Reference hsa04062+5604
36. re1985: MAPK1 [TH1 : cytoplasm] => MAPK1 (phosphorylated) [TH1 : cytoplasm]
   catalyst: MAP2K1 (phosphorylated) [TH1 : cytoplasm]
   Reference hsa04062+5594
37. re1986: PI3K [TH1 : cytoplasm] => PI3K (phosphorylated) [TH1 : cytoplasm]
   catalysts: Src [TH1 : cytoplasm] (s3872), GNB/GNG, GNAI [TH1 : cytoplasm] (s4042), CD28/CD86, Rac1 [TH1 : cytoplasm] (s4086), gas6/mertk, PTK2 [TH1 : cytoplasm] (s4211), icoslg/icos, TNFSF4/TNFRSF4, JAK1/JAK3 [TH1 : cytoplasm] (s4525), TRAF1/TRAF2/TRAF3 [TH1 : cytoplasm] (s4572)
   inhibitors: LGALS9/TIM3, SHIP1 [TH1 : cytoplasm] (s4046)
   PMID 29027155, PMID 33800554, PMID 25942647, PMID 33562150, PMID 31921158, PMID 28623084
   Reference hsa04062+5290 Reference hsa04666+5290 Reference hsa04660+940
38. re1987: AKT1 [TH1 : cytoplasm] (s3909) => AKT1 [TH1 : cytoplasm] (s3910)
   catalyst: PI3K (phosphorylated) [TH1 : cytoplasm]
   Reference hsa04062+207
39. re1988: IKK [TH1 : cytoplasm] (s3911) => IKK [TH1 : cytoplasm] (s3915)
   catalysts: AKT1 [TH1 : cytoplasm] (s3910), NIK [TH1 : cytoplasm] (s4494), PRKCQ [TH1 : cytoplasm] (s4113), TRAF2/TRAF5 [TH1 : cytoplasm] (s4552), TRAF2/TRAF5/TRAF6 [TH1 : cytoplasm] (s4560)
   PMID 20685151, PMID 15802604
   Reference hsa04062+1147 Reference hsa0668+1147
40. re1989 (reduced physical stimulation): MAPK1 (phosphorylated) [TH1 : cytoplasm] => proliferation/survival_TH1
   Reference hsa04062+5594
41. re1991 (dissociation): NFKB1/RELA/NFKBIA => NFKBIA (phosphorylated) + NFKB1/RELA [TH1 : cytoplasm]
   catalyst: IKK [TH1 : cytoplasm] (s3915)
42. re1992: NFKBIA (phosphorylated) => s3929
43. re1993 (transport): NFKB1/RELA [TH1 : cytoplasm] => NFKB1/RELA [TH1 : nucleus]
44. re1994: s3935 => IL18 [TH1 : nucleus] (RNA)
   catalysts: NFKB1/RELA [TH1 : nucleus], IL18 [TH1 : nucleus] (gene)
   PMID 29158945
45. re1995 (transport): IL18 [TH1 : nucleus] (RNA) => IL18 [TH1 : secreted components]
46. re1996: s3939 => CXCL10 [TH1 : nucleus] (RNA)
   catalysts: NFKB1/RELA [TH1 : nucleus], CXCL10 [TH1 : nucleus] (gene)
   PMID 29158945
47. re1997 (transport): CXCL10 [TH1 : nucleus] (RNA) => CXCL10 [TH1 : secreted components]
48. re1998: s3943 => TNFA [TH1 : nucleus] (RNA)
   catalysts: NFKB1/RELA [TH1 : nucleus], TNFA [TH1 : nucleus] (gene)
   PMID 29158945
49. re1999 (transport): TNFA [TH1 : nucleus] (RNA) => TNFA [TH1 : secreted components]
50. re2000 (transcription): LTA [TH1 : nucleus] (gene) => LTA [TH1 : nucleus] (RNA)
51. re2001 (transport): LTA [TH1 : nucleus] (RNA) => LTA [TH1 : secreted components]
52. re2003 (reduced physical stimulation): TNFA [TH1 : secreted components] => inflammation_signal
   PMID 23685857
53. re2004 (reduced physical stimulation): LTA [TH1 : secreted components] => inflammation_signal
   PMID 23815148
54. re2006 (reduced physical stimulation): LTA [TH1 : secreted components] => apoptosis_TH1
   PMID 23815148
55. re2009 (reduced physical stimulation): IL18 [TH1 : secreted components] => inflammation_signal
   PMID 10562301
56. re2010 (reduced physical stimulation): CXCL10 [TH1 : secreted components] => Cell_chemotaxis/migration_TH1
   PMID 28724396
57. re2012 (reduced physical stimulation): IL12 [TH1 : secreted components] => inflammation_signal
   PMID 10606980
58. re2013 (transport): CXCL10 [TH1 : secreted components] => CXCL10 [TH1 : extracellular space]
59. re2014 (heterodimer association): CXCL10 [TH1 : extracellular space] + CXCR3 => CXCL10/CXCR3
   PMID 29207310
60. re2015 (heterodimer association): IL27 + IL27RA => IL27/IL27RA
   Reference hsa04659+246778
61. re2017 (transport): IL18 [TH1 : secreted components] => IL18 [TH1 : extracellular space]
62. re2018 (heterodimer association): IL18 [TH1 : extracellular space] + IL18R1/IL18RAP => IL18/IL18R1/IL18RAP
   Reference hsa04060+3606
63. re2019: MYD88 [TH1 : cytoplasm] (s3978) => MYD88 [TH1 : cytoplasm] (s3979)
   catalyst: IL18/IL18R1/IL18RAP
   PMID 28895840
64. re2020: IRAK1/IRAK4 [TH1 : cytoplasm] (s3981) => IRAK1/IRAK4 [TH1 : cytoplasm] (s3985)
   catalyst: MYD88 [TH1 : cytoplasm] (s3979)
   PMID 28512203
65. re2021: TRAF6 [TH1 : cytoplasm] => TRAF6 (phosphorylated) [TH1 : cytoplasm]
   catalyst: IRAK1/IRAK4 [TH1 : cytoplasm] (s3985)
   PMID 9514903
66. re2022: NIK [TH1 : cytoplasm] (s4493) => NIK [TH1 : cytoplasm] (s4494)
   catalysts: TRAF6 (phosphorylated) [TH1 : cytoplasm], TRAF1/TRAF2/TRAF3 [TH1 : cytoplasm] (s4572)
   PMID 9514903
   Reference hsa04668+9020
67. re2023 (heterodimer association): LGALS9 + TIM3 => LGALS9/TIM3
   inhibitor: PDCD1
   PMID 29027155, PMID 33547304
68. re2024 (negative influence): LGALS9/TIM3 => proliferation/survival_TH1
   PMID 29027155
69. re2025 (reduced physical stimulation): LGALS9/TIM3 => apoptosis_TH1
   PMID 29027155
70. re2026 (heterodimer association): CXCL16 + CXCR6 => CXCL16/CXCR6
   PMID 33800554
71. re2027: GNAI [TH1 : cytoplasm] (s4492) => GNAI [TH1 : cytoplasm] (s4042)
   catalyst: CXCL16/CXCR6
   PMID 33800554
72. re2028: s4009 => CCL5 [TH1 : nucleus] (RNA)
   catalysts: NFKB1/RELA [TH1 : nucleus], CCL5 [TH1 : nucleus] (gene)
   PMID 24737129
73. re2029 (transport): CCL5 [TH1 : nucleus] (RNA) => CCL5 [TH1 : secreted components]
74. re2030 (reduced physical stimulation): CCL5 [TH1 : secreted components] => Cell_chemotaxis/migration_TH1
   PMID 34706228
75. re2031: s4013 => VCAM1 [TH1 : nucleus] (RNA)
   catalysts: NFKB1/RELA [TH1 : nucleus], VCAM1 [TH1 : nucleus] (gene)
   PMID 24045955
76. re2032 (transport): VCAM1 [TH1 : nucleus] (RNA) => VCAM1 [TH1 : cytoplasmic membrane down]
77. re2034 (reduced physical stimulation): VCAM1 [TH1 : cytoplasmic membrane down] => inflammation_signal
   PMID 9794428
78. re2035: s4017 => CCL3 [TH1 : nucleus] (RNA)
   catalysts: NFKB1/RELA [TH1 : nucleus], CCL3 [TH1 : nucleus] (gene)
   PMID 20702408
79. re2036 (transport): CCL3 [TH1 : nucleus] (RNA) => CCL3 [TH1 : secreted components]
80. re2037 (reduced physical stimulation): CCL3 [TH1 : secreted components] => inflammation_signal
   PMID 30402834
81. re2038: s4021 => CCL4 [TH1 : nucleus] (RNA)
   catalysts: NFKB1/RELA [TH1 : nucleus], CCL4 [TH1 : nucleus] (gene)
   Reference hsa04623+6351
82. re2039 (transport): CCL4 [TH1 : nucleus] (RNA) => CCL4 [TH1 : secreted components]
83. re2040 (reduced physical stimulation): CCL4 [TH1 : secreted components] => inflammation_signal
   Reference hsa04064+6351
84. re2044: s4036 => LAG3 [TH1 : nucleus] (RNA)
   catalysts: NFAT [TH1 : nucleus], LAG3 [TH1 : nucleus] (gene)
   PMID 28606939
85. re2045 (transport): LAG3 [TH1 : nucleus] (RNA) => LAG3 [TH1 : cytoplasmic membrane up]
86. re2046 (heterodimer association): igG + CD32b => CD32b/igG
   Reference hsa04666+2213
87. re2047: SHIP1 [TH1 : cytoplasm] (s4045) => SHIP1 [TH1 : cytoplasm] (s4046)
   catalyst: CD32b/igG
   Reference hsa04666+3635
88. re2048 (heterodimer association): MIF [TH1 : extracellular space] + CD74 => MIF/CD74
   PMID 19188446
89. re2049: lyn [TH1 : cytoplasm] (s4055) => lyn [TH1 : cytoplasm] (s4056)
   catalyst: MIF/CD74
   PMID 24891319
90. re2050: FGR [TH1 : cytoplasm] (s4059) => FGR [TH1 : cytoplasm] (s4060)
   catalyst: lyn [TH1 : cytoplasm] (s4056)
   metacore : Signal transduction_MIF signaling pathway
91. re2051 (heterodimer association): AGT + F2R => AGT/F2R
   Reference hsa05200+183
92. re2052: GNA12/GNA13 [TH1 : cytoplasm] (s4066) => GNA12/GNA13 [TH1 : cytoplasm] (s4072)
   catalyst: AGT/F2R
   Reference hsa04810+2149
93. re2053: ARHGEF2 [TH1 : cytoplasm] (s4077) => ARHGEF2 [TH1 : cytoplasm] (s4078)
   catalyst: GNA12/GNA13 [TH1 : cytoplasm] (s4072)
   Reference hsa04810+10672
94. re2054: RHOA [TH1 : cytoplasm] (s4081) => RHOA [TH1 : cytoplasm] (s4082)
   catalyst: ARHGEF2 [TH1 : cytoplasm] (s4078)
   Reference hsa04810+23365
95. re2055: Rac1 [TH1 : cytoplasm] (s4085) => Rac1 [TH1 : cytoplasm] (s4086)
   inhibitors: RHOA [TH1 : cytoplasm] (s4082), SEMA4/PLXNB1
   catalyst: VAV1 [TH1 : cytoplasm] (s4413)
   PMID 14960575
   Reference hsa04810+387 Reference hsa04360+5364
96. re2056: mtor [TH1 : cytoplasm] (s4090) => mtor [TH1 : cytoplasm] (s4091)
   catalyst: AKT1 [TH1 : cytoplasm] (s3910)
   PMID 31323288
97. re2057: tbx21 [TH1 : cytoplasm] => tbx21 (phosphorylated) [TH1 : cytoplasm]
   catalyst: mtor [TH1 : cytoplasm] (s4091)
   PMID 28424242
98. re2058 (heterodimer association): CCL2 + CCR2 => CCL2/CCR2
99. re2061: SH2D1A [TH1 : cytoplasm] (s4108) => SH2D1A [TH1 : cytoplasm] (s4109)
   catalyst: CD84/CD84
   PMID 17956856
100. re2062: PRKCQ [TH1 : cytoplasm] (s4112) => PRKCQ [TH1 : cytoplasm] (s4113)
   catalysts: SH2D1A [TH1 : cytoplasm] (s4109), PLCG1 [TH1 : cytoplasm] (s4409)
   PMID 20668219
   Reference hsa04660+5588
101. re2064 (heterodimer association): GAS6 + mertk => gas6/mertk
102. re2066 (heterodimer association): IL7 + IL7R/IL2RG => IL7/IL7R/IL2RG
   Reference hsa04060+3574
103. re2069: JAG1/NOTCH1 => NICD [TH1 : cytoplasm]
104. re2070 (transport): NICD [TH1 : cytoplasm] => NICD [TH1 : nucleus]
105. re2071 (heterodimer association): EP300 + NICD [TH1 : nucleus] + SKIP + CSL + MAML1 => NICD/EP300/SKIP/CSL/MAML1
   Reference hsa04330+11317
106. re2073 (heterodimer association): SEMA4D + PLXNB1 => SEMA4/PLXNB1
107. re2074 (heterodimer association): TNF + TNFRSF1B => TNF/TNFRSF1B
108. re2080 (heterodimer association): IL10 + IL10RA/IL10RB => IL10/IL10RA/IL10RB
109. re2091: PTK2 [TH1 : cytoplasm] (s4210) => PTK2 [TH1 : cytoplasm] (s4211)
   catalysts: VCAM1/ITGA4/ITGB7, COL4A3/ITGA4/ITGB7
   Reference hsa04151+3676
110. re2094 (heterodimer association): col4a3 + ITGA4/ITGB7 => COL4A3/ITGA4/ITGB7
111. re2110 (heterodimer association): LTA [TH1 : extracellular space] + TNFRSF14 => LTA/TNFRSF14
112. re2118 (heterodimer association): SEMA4A [TH1 : extracellular space] + PLXNB1 => SEMA4/PLXNB1
113. re2119: s4265 => CD40LG [TH1 : nucleus] (RNA)
   catalysts: STAT1/STAT1 [TH1 : nucleus], CD40LG [TH1 : nucleus] (gene)
   Chea : TF binding sites profiles
114. re2120 (transport): CD40LG [TH1 : nucleus] (RNA) => CD40LG [TH1 : cytoplasmic membrane down]
115. re2123 (transcription): COL4A5 [TH1 : nucleus] (gene) => COL4A5 [TH1 : nucleus] (RNA)
116. re2124 (transport): COL4A5 [TH1 : nucleus] (RNA) => COL4A5 [TH1 : secreted components]
117. re2126: s4272 => CXCL13 [TH1 : nucleus] (RNA)
   catalysts: NFKB1/RELA [TH1 : nucleus], CXCL13 [TH1 : nucleus] (gene)
   PMID 31354634
118. re2127 (transport): CXCL13 [TH1 : nucleus] (RNA) => CXCL13 [TH1 : secreted components]
119. re2130: s4284 => FASLG [TH1 : nucleus] (RNA)
   catalysts: FASLG [TH1 : nucleus] (gene), NFKB1/RELA [TH1 : nucleus]
   PMID 12655294
120. re2131 (transport): FASLG [TH1 : nucleus] (RNA) => FASLG [TH1 : secreted components]
121. re2135 (transport): ICAM1 [TH1 : nucleus] (RNA) => ICAM1 [TH1 : cytoplasmic membrane down]
122. re2136: s4289 => ICAM1 [TH1 : nucleus] (RNA)
   catalysts: NFKB1/RELA [TH1 : nucleus], ICAM1 [TH1 : nucleus] (gene)
   Reference hsa04668+3383
123. re2139 (transport): MIF [TH1 : nucleus] (RNA) => MIF [TH1 : secreted components]
124. re2142 (transcription): SEMA4A [TH1 : nucleus] (gene) => SEMA4A [TH1 : nucleus] (RNA)
125. re2143 (transport): SEMA4A [TH1 : nucleus] (RNA) => SEMA4A [TH1 : secreted components]
126. re2145 (transcription): TGFB1 [TH1 : nucleus] (gene) => TGFB1 [TH1 : nucleus] (RNA)
127. re2146 (transport): TGFB1 [TH1 : nucleus] (RNA) => TGFB1 [TH1 : secreted components]
128. re2148: s4304 => TNFSF11 [TH1 : nucleus] (RNA)
   catalysts: STAT1/STAT1 [TH1 : nucleus], TNFSF11 [TH1 : nucleus] (gene)
   Chea TF binding sites profiles
129. re2149 (transport): TNFSF11 [TH1 : nucleus] (RNA) => TNFSF11 [TH1 : secreted components]
130. re2175: TBK1 [TH1 : cytoplasm] (s4348) => TBK1 [TH1 : cytoplasm] (s4349)
   catalyst: TRAF3
   PMID 29920190
131. re2176: IRF7 [TH1 : cytoplasm] (s4352) => IRF7 [TH1 : cytoplasm] (s4353)
   catalyst: TBK1 [TH1 : cytoplasm] (s4349)
   PMID 19694547
132. re2177: s4356 => IRF7 [TH1 : nucleus] (RNA)
   catalysts: STAT1/STAT1 [TH1 : nucleus], IRF7 [TH1 : nucleus] (gene)
   PMID 30886199
133. re2178 (transport): IRF7 [TH1 : nucleus] (RNA) => IRF7 [TH1 : cytoplasm] (s4352)
134. re2180: DAXX [TH1 : cytoplasm] (s4364) => DAXX [TH1 : cytoplasm] (s4365)
   catalyst: FASLG/FAS
   Reference hsa04210+1616
135. re2181: map3k5 [TH1 : cytoplasm] (s4368) => map3k5 [TH1 : cytoplasm] (s4369)
   catalyst: DAXX [TH1 : cytoplasm] (s4365)
   Reference hsa04210+4217
136. re2182: MAPK8 [TH1 : cytoplasm] (s4372) => MAPK8 [TH1 : cytoplasm] (s4373)
   catalyst: map3k5 [TH1 : cytoplasm] (s4369)
   Reference hsa04210+5599
137. re2184 (reduced physical stimulation): vegfa [TH1 : secreted components] => angiogenesis_signal
   PMID 12110128
138. re2185 (transport): vegfa [TH1 : nucleus] (RNA) => vegfa [TH1 : secreted components]
139. re2186 (transcription): vegfa [TH1 : nucleus] (gene) => vegfa [TH1 : nucleus] (RNA)
140. re2187: BCL2L11 [TH1 : cytoplasm] (s4380) => BCL2L11 [TH1 : cytoplasm] (s4381)
   inhibitor: MAPK1 (phosphorylated) [TH1 : cytoplasm]
   Reference hsa01521+10018
141. re2188 (reduced physical stimulation): BCL2L11 [TH1 : cytoplasm] (s4381) => apoptosis_TH1
   PMID 27688082
142. re2189: ZAP70 [TH1 : cytoplasm] (s4400) => ZAP70 [TH1 : cytoplasm] (s4401)
   catalyst: HLA-DP/DQ/DR/TCR/CD3
   inhibitors: LGALS9/TIM3, HLA-DP/DQ/DR/LAG3
   PMID 33488626
   Reference hsa04660+7535
143. re2190: LAT [TH1 : cytoplasm] => LAT (phosphorylated) [TH1 : cytoplasm]
   catalyst: ZAP70 [TH1 : cytoplasm] (s4401)
   Reference hsa04660+27040
144. re2191: PLCG1 [TH1 : cytoplasm] (s4408) => PLCG1 [TH1 : cytoplasm] (s4409)
   catalysts: LAT (phosphorylated) [TH1 : cytoplasm], GNB/GNG
   Reference hsa04660+5335
145. re2192: VAV1 [TH1 : cytoplasm] (s4412) => VAV1 [TH1 : cytoplasm] (s4413)
   catalyst: LAT (phosphorylated) [TH1 : cytoplasm]
   PMID 29410283
146. re2193: NFAT [TH1 : cytoplasm] (s4414) => NFAT [TH1 : cytoplasm] (s4496)
   catalyst: PLCG1 [TH1 : cytoplasm] (s4409)
   PMID 31376383
147. re2194 (transport): NFAT [TH1 : cytoplasm] (s4496) => NFAT [TH1 : nucleus]
148. re2195: RPS6KA4 [TH1 : cytoplasm] (s4420) => RPS6KA4 [TH1 : cytoplasm] (s4497)
   catalyst: MAPK1 (phosphorylated) [TH1 : cytoplasm]
   PMID 25081544
149. re2196 (transport): RPS6KA4 [TH1 : cytoplasm] (s4497) => RPS6KA4 [TH1 : nucleus]
150. re2197: CREB1 [TH1 : nucleus] => CREB1 (phosphorylated) [TH1 : nucleus]
   catalyst: RPS6KA4 [TH1 : nucleus]
   PMID 17418381
151. re2198: s4427 => MIF [TH1 : nucleus] (RNA)
   catalysts: CREB1 (phosphorylated) [TH1 : nucleus], MIF [TH1 : nucleus] (gene)
   Chea : TF binding sites profiles
152. re2201 (heterodimer association): TNFSF4 + TNFRSF4 => TNFSF4/TNFRSF4
   PMID 26215166
153. re2228 (heterodimer association): CCL5 [TH1 : extracellular space] + CCR5 => CCL4,5/CCR5
154. re2239: JAK2/TYK2 [TH1 : cytoplasm] (s4510) => JAK2/TYK2 [TH1 : cytoplasm] (s4513)
   catalyst: IL12Rb1/IL12Rb2/IL12
   Reference hsa04658+3717
155. re2240: STAT4 [TH1 : cytoplasm] (s4488) => STAT4/STAT4 [TH1 : cytoplasm]
   Reference hsa04630+6775
156. re2241: JAK1/JAK2 [TH1 : cytoplasm] (s4516) => JAK1/JAK2 [TH1 : cytoplasm] (s4519)
   catalyst: IFNG/IFNGR1/IFNGR2
   Reference hsa04658+3459
157. re2242: STAT1 [TH1 : cytoplasm] (s4491) => STAT1/STAT1 [TH1 : cytoplasm]
   Reference hsa04060+6772
158. re2243: JAK1/JAK3 [TH1 : cytoplasm] (s4522) => JAK1/JAK3 [TH1 : cytoplasm] (s4525)
   catalysts: IL9R/IL2RG/IL9, IL7/IL7R/IL2RG
   PMID 31921158
   Reference hsa04060+3716
159. re2244: JAK1/TYK2 [TH1 : cytoplasm] (s4528) => JAK1/TYK2 [TH1 : cytoplasm] (s4534)
   catalyst: IL10/IL10RA/IL10RB
   PMID 22459704
160. re2245: JAK1/JAK2/TYK2 [TH1 : cytoplasm] (s4540) => JAK1/JAK2/TYK2 [TH1 : cytoplasm] (s4548)
   catalyst: IL27/IL27RA
   PMID 15356135
161. re2246: TRAF2/TRAF5 [TH1 : cytoplasm] (s4553) => TRAF2/TRAF5 [TH1 : cytoplasm] (s4552)
   catalyst: LTA/TNFRSF14
   Reference hsa05168+8764
162. re2247: TRAF2/TRAF5/TRAF6 [TH1 : cytoplasm] (s4440) => TRAF2/TRAF5/TRAF6 [TH1 : cytoplasm] (s4560)
   catalyst: TNFSF4/TNFRSF4
   PMID 26215166
163. re2248: TRAF1/TRAF2/TRAF3 [TH1 : cytoplasm] (s4166) => TRAF1/TRAF2/TRAF3 [TH1 : cytoplasm] (s4572)
   catalyst: TNF/TNFRSF1B
   Reference hsa04668+7133
164. re2249 (transport): SEMA4A [TH1 : secreted components] => SEMA4A [TH1 : extracellular space]
165. re2250 (transport): TNFA [TH1 : secreted components] => TNF
166. re2251 (transport): LTA [TH1 : secreted components] => LTA [TH1 : extracellular space]
167. re2252 (transport): MIF [TH1 : secreted components] => MIF [TH1 : extracellular space]
168. re2253 (transport): CCL4 [TH1 : secreted components] => CCL4 [TH1 : extracellular space]
169. re2254 (transport): CCL5 [TH1 : secreted components] => CCL5 [TH1 : extracellular space]
170. re2255 (reduced physical stimulation): VCAM1 [TH1 : cytoplasmic membrane down] => Cell_chemotaxis/migration_signal
171. re2256 (reduced physical stimulation): CCL5 [TH1 : secreted components] => Cell_chemotaxis/migration_signal
   PMID 34706228
172. re2257 (reduced physical stimulation): CXCL10 [TH1 : secreted components] => Cell_chemotaxis/migration_signal
   PMID 28724396
173. re2258 (reduced physical stimulation): IL2 [TH1 : secreted components] => proliferation/survival_signal
   PMID 19161413
174. re2259 (reduced physical stimulation): LTA [TH1 : secreted components] => apoptosis_signal
   PMID 23815148
175. re2261 (reduced physical stimulation): ICAM1 [TH1 : cytoplasmic membrane down] => inflammation_signal
   PMID 32182390
176. re2262 (reduced physical stimulation): SEMA4A [TH1 : secreted components] => inflammation_signal
   PMID 26303122
177. re2263 (reduced physical stimulation): IRF7 [TH1 : cytoplasm] (s4353) => inflammation_signal
   http://www.gsea-msigdb.org/gsea/msigdb/cards/HALLMARK_INFLAMMATORY_RESPONSE.html
178. re2264 (reduced physical stimulation): NFKB1/RELA [TH1 : nucleus] => inflammation_signal
179. re2265 (reduced physical stimulation): CCL5 [TH1 : secreted components] => inflammation_signal
   http://www.gsea-msigdb.org/gsea/msigdb/cards/HALLMARK_INFLAMMATORY_RESPONSE.html
180. re2267 (reduced physical stimulation): CXCL10 [TH1 : secreted components] => inflammation_signal
   Reference hsa04622+3627
181. re2268 (reduced physical stimulation): TNFA [TH1 : secreted components] => Cell_chemotaxis/migration_signal
182. re2269 (reduced physical stimulation): CCL3 [TH1 : secreted components] => Cell_chemotaxis/migration_signal
   http://www.gsea-msigdb.org/gsea/msigdb/cards/GO_MACROPHAGE_MIGRATION.html
183. re2270 (reduced physical stimulation): TNFA [TH1 : secreted components] => Cell_chemotaxis/migration_TH1
184. re2271 (reduced physical stimulation): IL12 [TH1 : secreted components] => Cell_chemotaxis/migration_signal
   PMID 23090510
185. re2272 (reduced physical stimulation): IL12 [TH1 : secreted components] => Cell_chemotaxis/migration_TH1
   PMID 23090510
186. re2273 (negative influence): BCL2L11 [TH1 : cytoplasm] (s4381) => proliferation/survival_TH1
187. re2274 (reduced physical stimulation): CREB1 (phosphorylated) [TH1 : nucleus] => proliferation/survival_TH1
   PMID 30654584
188. re2275 (reduced physical stimulation): IL12 [TH1 : secreted components] => proliferation/survival_TH1
   http://www.gsea-msigdb.org/gsea/msigdb/cards/CELL_PROLIFERATION_GO_0008283.html
189. re2276 (reduced physical stimulation): IL12 [TH1 : secreted components] => proliferation/survival_signal
   http://www.gsea-msigdb.org/gsea/msigdb/cards/CELL_PROLIFERATION_GO_0008283.html
190. re2277 (reduced physical stimulation): vegfa [TH1 : secreted components] => proliferation/survival_signal
   http://www.gsea-msigdb.org/gsea/msigdb/cards/CELL_PROLIFERATION_GO_0008283.html
191. re2278 (reduced physical stimulation): TGFB1 [TH1 : secreted components] => proliferation/survival_signal
   PMID 23090510
192. re2279 (reduced physical stimulation): TNFSF11 [TH1 : secreted components] => proliferation/survival_signal
   Reference hsa05224+8600
193. re2280 (heterodimer association): FASLG [TH1 : extracellular space] + FAS => FASLG/FAS
194. re2281 (transport): FASLG [TH1 : secreted components] => FASLG [TH1 : extracellular space]
195. re2282 (negative influence): NFKB1/RELA [TH1 : cytoplasm] => apoptosis_TH1
196. re2283 (reduced physical stimulation): NFKB1/RELA [TH1 : cytoplasm] => proliferation/survival_TH1